Equation: methanethiol + coenzyme M = methyl-coenzyme M + hydrogen sulfide + H(+)
Left side:
- methanethiol: CHEBI:16007; formula CH4S, charge 0; SMILES CS
- coenzyme M [coenzyme M(1−)]: CHEBI:58319; formula C2H5O3S2, charge -1; SMILES O=S(=O)([O-])CCS
Right side:
- methyl-coenzyme M [methyl-CoM(1−)]: CHEBI:58286; formula C3H7O3S2, charge -1; SMILES CSCCS(=O)(=O)[O-]
- hydrogen sulfide [hydrosulfide]: CHEBI:29919; formula HS, charge -1; SMILES [SH-]
- H(+) [hydron]: CHEBI:15378; formula H, charge 1; SMILES [H+]
Reaction SMILES (left to right): CS.O=S(=O)([O-])CCS>>CSCCS(=O)(=O)[O-].[H][S-].[H+]
Status: approved, chemically balanced.

Enzymes curated in Swiss-Prot (2 proteins, 2 organisms):
- Methanosarcina barkeri: mtsA (Q48924; experimental; PMID:11073950)
- Methanosarcina mazei (strain ATCC BAA-159 / DSM 3647 / Goe1 / Go1 / JCM 11833 / OCM 88) (Methanosarcina frisia): mtsA (Q8PUA8)

Literature: PMID:11073950, PMID:8932317

Enzyme classification: EC 2.1.1.251, methylated-thiol--coenzyme M methyltransferase
Gene Ontology function: GO:0044683 methylthiol:coenzyme M methyltransferase activity
Cross-references: KEGG R09997; MetaCyc RXN-13229
Comment: Multi-step reaction: RHEA:47188 + RHEA:47192
Rhea entry RHEA:32667.
